IMP biosynthesis via de novo pathway in Prochlorococcus marinus (strain MIT 9515)

Class: Purine metabolism

Sub-pathway: 5-formamido-1-(5-phospho-D-ribosyl)imidazole-4-carboxamide from 5-amino-1-(5-phospho-D-ribosyl)imidazole-4-carboxamide (10-formyl THF route)
Step 1 of 1: Bifunctional purine biosynthesis protein PurH, gene purH (P9515_02991), UniProt A2BUP7, EC 2.1.2.3, 3.5.4.10
  (6R)-10-formyltetrahydrofolate + 5-amino-1-(5-phospho-beta-D-ribosyl)imidazole-4-carboxamide = 5-formamido-1-(5-phospho-D-ribosyl)imidazole-4-carboxamide + (6S)-5,6,7,8-tetrahydrofolate [RHEA:22192]
  IMP + H2O = 5-formamido-1-(5-phospho-D-ribosyl)imidazole-4-carboxamide [RHEA:18445]
  Evidence for the pathway: by sequence model

Sub-pathway: IMP from 5-formamido-1-(5-phospho-D-ribosyl)imidazole-4-carboxamide
Step 1 of 1: Bifunctional purine biosynthesis protein PurH, gene purH (P9515_02991), UniProt A2BUP7, EC 2.1.2.3, 3.5.4.10
  (6R)-10-formyltetrahydrofolate + 5-amino-1-(5-phospho-beta-D-ribosyl)imidazole-4-carboxamide = 5-formamido-1-(5-phospho-D-ribosyl)imidazole-4-carboxamide + (6S)-5,6,7,8-tetrahydrofolate [RHEA:22192]
  IMP + H2O = 5-formamido-1-(5-phospho-D-ribosyl)imidazole-4-carboxamide [RHEA:18445]
  Evidence for the pathway: by sequence model

Sub-pathway: N(2)-formyl-N(1)-(5-phospho-D-ribosyl)glycinamide from N(1)-(5-phospho-D-ribosyl)glycinamide (formate route)
Step 1 of 1: Formate-dependent phosphoribosylglycinamide formyltransferase, gene purT (P9515_10891), UniProt A2BWY5, EC 6.3.1.21
  N(1)-(5-phospho-beta-D-ribosyl)glycinamide + formate + ATP => N(2)-formyl-N(1)-(5-phospho-beta-D-ribosyl)glycinamide + ADP + phosphate + H(+) [RHEA:24829]
  Function: Involved in the de novo purine biosynthesis. Catalyzes the transfer of formate to 5-phospho-ribosyl-glycinamide (GAR), producing 5-phospho-ribosyl-N-formylglycinamide (FGAR). Formate is provided by PurU via hydrolysis of 10-formyl-tetrahydrofolate.
  Evidence for the pathway: by sequence model

Sub-pathway: 5-amino-1-(5-phospho-D-ribosyl)imidazole from N(2)-formyl-N(1)-(5-phospho-D-ribosyl)glycinamide
Step 1 of 2: Phosphoribosylformylglycinamidine synthase subunit PurL, gene purL (P9515_00021), UniProt A2BTV9, EC 6.3.5.3
  N(2)-formyl-N(1)-(5-phospho-beta-D-ribosyl)glycinamide + L-glutamine + ATP + H2O = 2-formamido-N(1)-(5-O-phospho-beta-D-ribosyl)acetamidine + L-glutamate + ADP + phosphate + H(+) [RHEA:17129]
  Location: Cytoplasm
  Function: Part of the phosphoribosylformylglycinamidine synthase complex involved in the purines biosynthetic pathway. Catalyzes the ATP-dependent conversion of formylglycinamide ribonucleotide (FGAR) and glutamine to yield formylglycinamidine ribonucleotide (FGAM) and glutamate. The FGAM synthase complex is composed of three subunits. PurQ produces an ammonia molecule by converting glutamine to glutamate. PurL transfers the ammonia molecule to FGAR to form FGAM in an ATP-dependent manner. PurS interacts with PurQ and PurL and is thought to assist in the transfer of the ammonia molecule from PurQ to PurL.
  Evidence for the pathway: by sequence model
